ERCC6
Organism: Homo sapiens
Identifier: P0DP91
Protein name: Chimeric ERCC6-PGBD3 protein

Regulation collected from pathway and interaction resources:
ERCC8 (DNA excision repair protein ERCC-8) inhibits (majority of sources) or activates ERCC6 [BioGRID, DIP, HINT, HPRD, Lit-BM-17, SIGNOR, SPIKE, Wang; PMID 7664335, 16751180, 34526721, 16916636, 20541997, 22032989, 22902626, 26826127]
ABL1 (Tyrosine-protein kinase ABL1) activates ERCC6 [IntAct, PhosphoSite, SIGNOR, SPIKE, iPTMnet; PMID 17626041, 20841568]
ARNT+HIF1A complex activates ERCC6 [SPIKE; PMID 18784753]
ATM (Serine-protein kinase ATM) acts on ERCC6 [SPIKE; PMID 17525332]
BRCA1 (Breast cancer type 1 susceptibility protein) inhibits ERCC6 [SIGNOR; PMID 21756275]
CHEK2 (Serine/threonine-protein kinase Chk2) acts on ERCC6 [HPRD, PhosphoPoint; PMID 9450932]
CUL4A+DDB1+ERCC8 complex inhibits ERCC6 [SPIKE; PMID 19440044]
EHMT2 (Histone-lysine N-methyltransferase EHMT2) acts on ERCC6 [dbPTM; PMID 18438403]
Signalling regulators without a cited paper, each inhibits ERCC6: ELANE [Wang]
Signalling regulators without a cited paper, each activates ERCC6: ERCC6 [Wang]
Transcription factors without a cited paper, each regulates transcription of ERCC6: HIF1A [TFe, DoRothEA confidence A]
Small molecules without a cited paper, each acts on ERCC6: 3385 [CancerDrugsDB]
Methylation at Lys170 by EHMT2 [dbPTM; PMID 18438403]
Methylation at Lys297 by EHMT2 [dbPTM; PMID 18438403]
Methylation at Lys448 by EHMT2 [dbPTM; PMID 18438403]
Binding partners, no direction known: POLR2A [BioGRID, HPRD, SPIKE; PMID 26620705, 9372911, 17145710]; RNF11 [HPRD, SPIKE; PMID 15231748]; XPA [BioGRID, HPRD; PMID 8999876]

Intercellular roles and location: intracellular, transmembrane